Enzyme: PIM1 (Pim-1 proto-oncogene, serine/threonine kinase)
Species: Homo sapiens
Database: iPTMnet

Substrates (phosphorylation sites) (21):
- ABCG2 (ATP binding cassette subfamily G member 2 (JR blood group)): T362 (SIGNOR); T362 (UniProt); PMID 18056989
- AKT1S1 (AKT1 substrate 1): T246 (neXtProt); PMID 19276681
- BAD (BCL2 associated agonist of cell death): S118 (HPRD); S75 (HPRD); S99 (HPRD); S75 (neXtProt); S118 (SIGNOR); S75 (SIGNOR); S99 (SIGNOR); PMID 10837486, 10949026, 18669648, 18707149, 20166139, 16403219, 19664994, 9381178, 9651683, 15280015
- CDC25A (cell division cycle 25A): S116 (HPRD); PMID 12411508, 19413330
- CDKN1A (cyclin dependent kinase inhibitor 1A): T145 (HPRD); T145 (neXtProt); S146 (SIGNOR); T145 (SIGNOR); T145 (UniProt); PMID 12431783, 31575057, 20307683, 10753973
- CDKN1B (cyclin dependent kinase inhibitor 1B): T157 (neXtProt); T198 (neXtProt); T157 (SIGNOR); T198 (SIGNOR); T157 (UniProt); T198 (UniProt); PMID 18593906, 12244301, 12042314
- CHEK1 (checkpoint kinase 1): S280 (RLIMS-P); PMID 23748345
- CXCR4 (C-X-C motif chemokine receptor 4): S339 (neXtProt); PMID 19687226
- DEPDC5 (DEP domain containing 5, GATOR1 subcomplex subunit): S1002 (UniProt); S1530 (UniProt); PMID 31548394
- FLT3 (fms related receptor tyrosine kinase 3): Y591 (RLIMS-P); Y591 (SIGNOR); PMID 24040307
- FOXO1 (forkhead box O1): S256 (neXtProt); S319 (neXtProt); T24 (neXtProt); PMID 18593906
- FOXO3 (forkhead box O3): S253 (neXtProt); T32 (neXtProt); S253 (SIGNOR); T32 (SIGNOR); PMID 18593906
- H3C1 (H3 clustered histone 1): S11 (SIGNOR); PMID 17643117
- MAP3K5 (mitogen-activated protein kinase kinase kinase 5): S83 (neXtProt); S83 (SIGNOR); S83 (UniProt); PMID 19749799, 11154276
- MARK3 (microtubule affinity regulating kinase 3): S96 (SIGNOR); T90 (SIGNOR); T95 (SIGNOR); PMID 15319445
- MDM2 (MDM2 proto-oncogene): S166 (neXtProt); S186 (neXtProt); S166 (SIGNOR); S186 (SIGNOR); PMID 18467333
- MYC (MYC proto-oncogene, bHLH transcription factor): S329 (neXtProt); PMID 18438430
- PIM1 (Pim-1 proto-oncogene, serine/threonine kinase): S189 (neXtProt); PMID 15657054, 16356754, 1825810
- RELA (RELA proto-oncogene, NF-kB subunit): S276 (neXtProt); S276 (SIGNOR); PMID 19911008
- RP9 (RP9 pre-mRNA splicing factor): S212 (neXtProt); S214 (neXtProt); PMID 10931201
- SKP2 (S-phase kinase associated protein 2): S64 (neXtProt); S72 (neXtProt); T417 (neXtProt); S64 (SIGNOR); S72 (SIGNOR); T417 (SIGNOR); PMID 20663873
